UBR5-DT (Homo sapiens): relations recorded in Comparative Toxicogenomics Database

UBR5-DT is affected by CH-223191 [PMID 28655636]; acrylamide [PMID 32763439].